iIS312_Epimastigote: genome-scale metabolic model of Trypanosoma cruzi Dm28c
A model in the BiGG Models knowledgebase.

The model has 519 reactions, 606 metabolites and 312 genes. Metabolites by compartment: cytosol 265, mitochondria 150, peroxisome/glyoxysome 82, extracellular space 46, nucleus 33, endoplasmic reticulum 30.

Subsystems (reactions, genes):
- *Purine Metabolism: 53, 45
- Extracellular exchange: 45, 0
- *Transport, Extracellular: 34, 0
- Glycolysis/Gluconeogenesis: 29, 30
- *Fatty Acid Biosynthesis: 24, 10
- *Glycerophospholipid metabolism: 23, 20
- Pentose Phosphate Pathway: 20, 15
- Transport, Mitochondrial: 20, 0
- Transport, Extracellular: 18, 1
- *Fatty Acid Degradation: 15, 10
- *Pyrimidine Metabolism: 15, 10
- *Transport, Mitochondrial: 15, 0
- Transport, Glycosomal: 14, 0
- *Transport, Nuclear: 14, 0
- *Transport, Peroxisomal: 12, 0
- Citric Acid Cycle: 10, 12
- *Other: 10, 5
- Pyruvate Metabolism: 9, 9
- *Glutamate Metabolism: 9, 8
- *Inositol Phosphate metabolism: 9, 18
- *Steroid Biosynthesis: 8, 8
- Oxidative Phosphorylation: 8, 20
- *Valine, leucine, and isoleucine degradation: 7, 8
- *Alanine and Aspartate Metabolism: 6, 8
- *Cysteine Metabolism: 6, 4
- *Glycine, serine and threonine metabolism: 6, 6
- *Transport, Endoplasmic Reticular: 6, 0
- *Aminosugars metabolism: 5, 5
- *Fructose and mannose metabolism: 5, 6
- *Sphingolipid Metabolism: 5, 10
- Other: 4, 7
- *Arginine and Proline Metabolism: 4, 4
- *Galactose metabolism: 4, 5
- *Glutathione Metabolism: 4, 3
- Glutamate metabolism: 4, 2
- Proline Metabolism: 4, 2
- *Methionine Metabolism: 4, 6
- *Valine, leucine, and isoleucine biosynthesis: 3, 3
- Alanine and Aspartate Metabolism: 2, 2
- *Citrate Cycle (TCA): 2, 2
- *Fatty Acid Synthesis: 2, 3
- *Glycerolipid Metabolism: 2, 2
- *Pyruvate metabolism: 2, 1
- *Nicotinate and Nicotinamide Metabolism: 2, 2
- *Phenylalanine, Tyrosine, Tryptophan biosynthesis: 2, 3
- *Urea Cycle: 2, 2
- Glycine, Serine, and Threonine Metabolism: 2, 2
- *Caprolactam Degradation: 1, 1
- *Histidine Metabolism: 1, 1
- *Streptomycin Biosynthesis: 1, 1
- *Tyrosine Metabolism: 1, 2
- Biomass and maintenance functions: 1, 0
- *Lysine Biosynthesis: 1, 2
- *Nitrogen metabolism: 1, 1
- *Oxidative phosphorylation: 1, 3
- *Pentose and Glucuronate Interconversions: 1, 1
- *Pentose Phosphate Pathway: 1, 1

Biomass reaction BIOMASS_t_cruzi: 1.241 3-Phospho-D-glycerate + 2.097 Acetyl-CoA + 1.236 2-Oxoglutarate + 0.4281 L-Alanine + 0.2557 L-Arginine + 0.0932 L-Asparagine + 0.1728 L-Aspartate + 35.115 ATP C10H12N5O13P3 + 0.0672 L-Cysteine + 0.397 D-Erythrose 4-phosphate + 0.0565 Ergosterol + 0.428 Glyceraldehyde 3-phosphate + 0.712 Beta D glucose 6 phosphate C6H11O9P + 0.1458 L-Glutamine + 0.2134 L-Glutamate + 0.2297 Glycine + 0.1023 GMP + 33.475 H2O + 0.096 L-Histidine + 0.106 L-Isoleucine + 0.3271 L-Leucine + 0.1184 L-Lysine + 0.0804 L-Methionine + 3.015 Nicotinamide adenine dinucleotide + 14.405 Nicotinamide adenine dinucleotide phosphate - reduced + 8.066 Ammonium + 1.785 Oxaloacetate + 0.642 Phosphoenolpyruvate + 0.1049 L-Phenylalanine + 0.2059 L-Proline + 2.994 Pyruvate + 0.445 Alpha-D-Ribose 5-phosphate + 0.3193 L-Serine + 0.2134 L-Threonine + 0.0593 UMP + 0.255 L-Valine => 35.115 ADP C10H12N5O10P2 + 2.852 CO2 + 2.097 Coenzyme A + 33.475 H+ + 3.015 Nicotinamide adenine dinucleotide - reduced + 14.405 Nicotinamide adenine dinucleotide phosphate + 33.475 Phosphate